Cyclophosphamide + NADPH + H+ + Oxygen <=> 4-Hydroxycyclophosphamide + NADP+ + H2O
KEGG reaction R08275

Equation:
Cyclophosphamide + NADPH + H+ + Oxygen <=> 4-Hydroxycyclophosphamide + NADP+ + H2O

Compounds:
- H2O (C00001, H2O)
- NADPH (C00005, C21H30N7O17P3)
- NADP+ (C00006, C21H29N7O17P3)
- Oxygen (C00007, O2)
- H+ (C00080, H)
- 4-Hydroxycyclophosphamide (C07643, C7H15Cl2N2O3P)
- Cyclophosphamide (C07888, C7H15Cl2N2O2P)

Substrate-product pairs:
- NADPH / NADP+ (RC00001)
- 4-Hydroxycyclophosphamide / Cyclophosphamide (RC02241)

Pathways:
- Drug metabolism - cytochrome P450 (map00982)

Enzymes:
- (EC 1.14.14.-)

Orthologs:
- cytochrome P450 family 3 subfamily A4 (CYP3A4, K17689): human CYP3A4
- cytochrome P450 family 2 subfamily B6 (CYP2B6, K17709): human CYP2B6
- cytochrome P450 family 2 subfamily C9 (CYP2C9, K17719): human CYP2C9
- cytochrome P450 family 2 subfamily C19 (CYP2C19, K17721): human CYP2C19

Comment:
- CYP2B6, CYP2C19, CYP3A4, CYP2C9
